Organism: Escherichia coli O6:K15:H31 (strain 536 / UPEC)

Member: Cysteine desulfurase IscS, gene iscS (ECP_2535), UniProt Q0TEV5, EC 2.8.1.7
  (sulfur carrier)-H + L-cysteine = (sulfur carrier)-SH + L-alanine [RHEA:43892]
  Cofactors: pyridoxal 5'-phosphate
  Location: Cytoplasm
  Evidence for the pathway: by sequence model
Member: Cysteine desulfuration protein SufE, gene sufE (ECP_1626), UniProt Q0THF0
  Location: Cytoplasm
  Function: Participates in cysteine desulfuration mediated by SufS. Cysteine desulfuration mobilizes sulfur from L-cysteine to yield L-alanine and constitutes an essential step in sulfur metabolism for biosynthesis of a variety of sulfur-containing biomolecules. Functions as a sulfur acceptor for SufS, by mediating the direct transfer of the sulfur atom from the S-sulfanylcysteine of SufS, an intermediate product of cysteine desulfuration process.
  Evidence for the pathway: by sequence model
Member: Cysteine desulfurase, gene sufS (ECP_1627), UniProt Q0THE9, EC 2.8.1.7, 4.4.1.16
  (sulfur carrier)-H + L-cysteine = (sulfur carrier)-SH + L-alanine [RHEA:43892]
  L-selenocysteine + AH2 = hydrogenselenide + L-alanine + A + H(+) [RHEA:11632]
  Cofactors: pyridoxal 5'-phosphate
  Location: Cytoplasm
  Function: Cysteine desulfurases mobilize the sulfur from L-cysteine to yield L-alanine, an essential step in sulfur metabolism for biosynthesis of a variety of sulfur-containing biomolecules. Component of the suf operon, which is activated and required under specific conditions such as oxidative stress and iron limitation. Acts as a potent selenocysteine lyase in vitro, that mobilizes selenium from L-selenocysteine. Selenocysteine lyase activity is however unsure in vivo.
  Evidence for the pathway: by sequence model

Pathway: iron-sulfur cluster biosynthesis (cofactor biosynthesis) in Escherichia coli O6:K15:H31 (strain 536 / UPEC).
